MNXR157967: CMP N acetyl neuraminate glycosyltransferase

Reaction: CMP-N-Acetylneuraminate + Cytoplasmic O antigen group O:48 partial repeat unit (2) on undecaprenyl diphosphate carrier = Cytoplasmic O antigen group O:48 partial repeat unit (1) on undecaprenyl diphosphate carrier + CMP
Not balanced or not checked.
Compounds:
- CMP-N-Acetylneuraminate (MNXM1092720; biggM:cmpacneun)
- Cytoplasmic O antigen group O:48 partial repeat unit (2) on undecaprenyl diphosphate carrier (MNXM1094393; biggM:udcpdpgalnac_a1_3_fucnam)
- Cytoplasmic O antigen group O:48 partial repeat unit (1) on undecaprenyl diphosphate carrier (MNXM1094394; biggM:udcpdpgalnac_a1_3_fucnam_a2_3_neu5ac)
- CMP (MNXM1103302; chebi:60377), C9H12N3O8P, charge -2, SMILES NC1=NC(=O)N([C@@H]2O[C@H](COP(=O)([O-])[O-])[C@@H](O)[C@H]2O)C=C1

The same reaction in each source database:
- BiGG GTNEUAC23FUCNAM (CMP N acetyl neuraminate glycosyltransferase): CMP C9H12N3O8P + Cytoplasmic O antigen group O:48 partial repeat unit (1) on undecaprenyl diphosphate carrier = Cytoplasmic O antigen group O:48 partial repeat unit (2) on undecaprenyl diphosphate carrier + CMP-N-Acetylneuraminate
